Schematic summary of data regarding the prevalence of bacteria carrying carbapenem resistance genes and mobile colistin resistance genes in natural surface waters
Silent Threat Evolution: Critically Important Carbapenem and Colistin Resistance Genes in the Natural Aquatic Environment. Małgorzata Czatzkowska, et al. Antibiotics (Basel). 2026 Feb;15(2). PMC12937479, F8

Schematic summary of data regarding the prevalence of bacteria carrying carbapenem resistance genes and mobile colistin resistance genes in natural surface waters. Based on the data collected in this study, the figure highlights the fraction of last-resort antibiotic resistance genes detected in waterborne Enterobacterales, as well as in environmental bacteria identified in the review. The specific host taxa for these resistance mechanisms are listed in the bottom right corner. Potential transmission routes of the aforementioned bacterial taxa are presented, considering the water environment-to-human pathway based on [136,137,138], the environment-to-animal pathway [136,139,140,141,142,143,144], and the animal-to-human pathway [136,140], within the context of the One Health concept. Green arrows indicate potential transmission routes for bacteria classified as ‘environmental bacteria’, while red arrows represent those classified as ‘Enterobacterales’. Gray arrows denote the potential influx of bacteria into the ‘Environment’ component. Dashed lines indicate transmission occurring independently of the ‘Environment’ component
